Fungal cell wall pathogen-associated molecular patterns (PAMPs) and their host-pattern recognition receptors (PRRs)
Chitin, Chitinase Responses, and Invasive Fungal Infections. Karina Vega, et al. Int J Microbiol. 2012;2012:920459. PMC3236456, F2

Fungal cell wall pathogen-associated molecular patterns (PAMPs) and their host-pattern recognition receptors (PRRs). Various fungal cell wall components are recognized by specific PRRs. Some PAMPs are recognized by multiple PRRs; for example, N-linked mannan is recognized by mannan receptor (MR), dectin-2, and FcγR [, ]. Phospholipomannan-(PLM-) coated β-glucans are recognized by both TLR-6 and TLR-2 [, ]. Other receptors may involve the signaling pathway of another PRR. For example, galectin-3, which recognizes β-mannosides, signals through TLR-2 (represented by a curved arrow) [, ] dectin-1, when activated by β-glucans can signal to activate the nuclear factor kappa-lightchain enhancer of activated B cells (NF-κB) on its own or with the help of TLR-2 [, ]. Fc gamma receptor (FcγR) may signal through dectin-2 when activated by N-linked mannan [, , , ]. Recognition of these fungal cell wall components mediates fungal recognition and defense by the host. Recognition by host PRRs usually involves signaling through NF-κB and activation of proinflammatory cytokines, such as TNF-α, or in some instances, and anti-inflammatory cytokines such as interleukin (IL)-10 []. The possibility of an alternative chitin receptor exists, activation of which leads to the recruitment of IL-4 producing cells [, ]. However, chitin has been shown to function as a T helper (Th)1 immune modulator, which stands in contrast an IL-4 associated Th2 response [–].

Text mining of the figure suggests these Homo sapiens genes: TLR2, TLR9, TLR6, IL16
Text mining of the figure suggests these Mus musculus genes: Tlr2, Tlr4, Tlr9, Tlr6, Il16
